CEP295: pathway-derived functional interactions
Reactome functional interaction network. Organism: Homo sapiens.

CEP295 is acted on by [expression control] E2F4.